Organism: Homo sapiens
Source: CollecTRI2
Regulator class: transcription cofactor
Content: signed links from curated resources and from text mining of abstracts (ExTRI2); counts in brackets are statements of an increase or a decrease

Activated targets (12):
- ALPP (alkaline phosphatase, placental): ExTRI2; PMID 7314066
- CCNA2 (cyclin A2): ExTRI2; PMID 27748911
- CCNB1 (cyclin B1): ExTRI2; PMID 27748911
- CDH1 (cadherin 1): ExTRI2 (2 up, 0 down); PMID 28254703, 27748911
- MEF2C (myocyte enhancer factor 2C): ExTRI2; PMID 32673370
- MESP1 (mesoderm posterior bHLH transcription factor 1): ExTRI2; PMID 32673370
- MIR125A (microRNA 125a): ExTRI2; PMID 26759236
- PLAGL1 (PLAG1 like zinc finger 1): ExTRI2 (3 up, 0 down); PMID 36751888
- SHH (sonic hedgehog signaling molecule): ExTRI2; PMID 32673370
- SOX2 (SRY-box transcription factor 2): ExTRI2; PMID 17470285
- TFAP2A (transcription factor AP-2 alpha): ExTRI2; PMID 17470285
- TP53 (tumor protein p53): ExTRI2 (2 up, 0 down); PMID 19098711

Repressed targets (15):
- CDC45 (cell division cycle 45): ExTRI2 (0 up, 3 down); PMID 32209426
- CDC6 (cell division cycle 6): ExTRI2, NTNU Curated (1 up, 3 down); PMID 12411495, 32209426
- CHEK2 (checkpoint kinase 2): ExTRI2; PMID 36233063
- CIRSR (corepressor of RBPJ and splicing regulator): ExTRI2; PMID 34798064
- CRYBA4 (crystallin beta A4): ExTRI2; PMID 17470285
- E2F6 (E2F transcription factor 6): ExTRI2; PMID 11171983
- EGFR (epidermal growth factor receptor): ExTRI2; PMID 28254703
- FANK1 (fibronectin type III and ankyrin repeat domains 1): ExTRI2 (1 up, 1 down); PMID 27060496
- PAX6 (paired box 6): ExTRI2 (2 up, 1 down); PMID 35149723
- RBFOX2 (RNA binding fox-1 homolog 2): ExTRI2 (0 up, 2 down); PMID 36026503
- RNF2 (ring finger protein 2): ExTRI2; PMID 30040487, 23273917
- SNAI1 (snail family transcriptional repressor 1): ExTRI2; PMID 27748911
- SRRM3 (serine/arginine repetitive matrix 3): ExTRI2 (2 up, 1 down); PMID 27748911
- TXK (TXK tyrosine kinase): ExTRI2; PMID 8943360
- VIM (vimentin): ExTRI2; PMID 28254703

Targets with no sign in the literature, given a positive sign by the database's default rules (4):
- ALPI (alkaline phosphatase, intestinal): ExTRI2; PMID 7314066
- DEDD (death effector domain containing): ExTRI2; PMID 11395500
- KDM2B (lysine demethylase 2B): ExTRI2; PMID 28111200
- MDM2 (MDM2 proto-oncogene): ExTRI2; PMID 19098711

Regulator: RYBP (RING1 and YY1 binding protein)
